MNXR144329: kanamycin kinase

Reaction: Lividomycin A 3'-phosphate + ADP = ATP + lividomycin A
Not balanced or not checked.
Compounds:
- Lividomycin A 3'-phosphate (MNXM168232; sabiorkM:26135)
- ADP (MNXM40333; chebi:456216), C10H12N5O10P2, charge -3, SMILES NC1=NC=NC2=C1N=CN2[C@@H]1O[C@H](COP(=O)([O-])OP(=O)([O-])[O-])[C@@H](O)[C@H]1O
- ATP (MNXM3; chebi:30616), C10H12N5O13P3, charge -4, SMILES NC1=NC=NC2=C1N=CN2[C@@H]1O[C@H](COP(=O)([O-])OP(=O)([O-])OP(=O)([O-])[O-])[C@@H](O)[C@H]1O
- lividomycin A (MNXM723111; chebi:71961), C29H55N5O18, charge 0, SMILES NC[C@@H]1O[C@H](O[C@H]2[C@@H](O)[C@H](O[C@@H]3[C@@H](O)[C@H](N)C[C@H](N)[C@H]3O[C@H]3O[C@H](CO)[C@@H](O)C[C@H]3N)O[C@@H]2CO)[C@H](N)[C@@H](O)[C@@H]1O[C@H]1O[C@H](CO)[C@@H](O)[C@H](O)[C@@H]1O
EC numbers: 2.7.1.95 (kanamycin kinase)

The same reaction in each source database:
- SABIO-RK 10977: ATP + Lividomycin A = ADP + Lividomycin A 3'-phosphate
